Non-canonical polycomb repressive complex 1.5, RING1-YAF2-CKIIA2 variant
Organism: Homo sapiens
Complex Portal accession: CPX-7584
Also called: ncPRC1.5 complex; Non-canonical PRC1 complex

Acts as a transcriptional activator. Lacks ubiquitin ligase activity potentially due to phosphorylation by casein kinase 2. The neuronal transcription factor AUTS2, recruits the EP300 transcriptional co-activator to promote gene activation.

Properties: The RING1 and PCGF component associate through extensive contacts between partially hydrophilic surfaces of their RING fingers, forming a heterodimeric RING ubiquitin ligase.

Gene Ontology: heterochromatin formation (GO:0031507); PRC1 complex (GO:0035102); positive regulation of DNA-templated transcription (GO:0045893); chromatin (GO:0000785)

Components:
- the complex Casein kinase II complex, CSNK2A2 variant (CPX-2428)
- RING1 (E3 ubiquitin-protein ligase RING1, UniProt Q06587)
- PCGF5 (Polycomb group RING finger protein 5, UniProt Q86SE9)
- YAF2 (YY1-associated factor 2, UniProt Q8IY57)
- AUTS2 (Autism susceptibility gene 2 protein, UniProt Q8WXX7)

All protein subunits: AUTS2, CSNK2A2, CSNK2B, PCGF5, RING1, YAF2
EC: 2.7.11.1
Rhea reactions: RHEA:46608, RHEA:17989
Evidence: biological system reconstruction evidence based on inference from background scientific knowledge used in manual assertion (ECO:0005547)
References: PMID 33202645, PMID 22325352, PMID 35431798, PMID 25519132